L-Xylulose 5-phosphate (cpd02100) in ModelSEED biochemistry

formula C5H9O8P, charge -2, mass 229.0; SMILES O=C(CO)[C@H](O)[C@@H](O)COP(=O)([O-])[O-]; InChIKey FNZLKVNUWIIPSJ-WHFBIAKZSA-L

Synonyms: 5-O-phosphonato-L-threo-pentos-2-ulose; 5-O-phosphonato-L-xylulose; L-threo-pentos-2-ulose 5-phosphate; L-xylulose 5-phosphate dianion; L-xylulose 5P; L-xylulose-5-P; L-xylulose-5-phosphate; xylulose-5-P

KEGG C03291; MetaCyc L-XYLULOSE-5-P; ChEBI 57829; BiGG xu5p__L

Formed in:
- ATP + L-Lyxulose <=> ADP + H+ + L-Xylulose 5-phosphate (rxn01389, EC 2.7.1.53)
- L-ribulose-5-phosphate <=> L-Xylulose 5-phosphate (rxn02321, EC 5.-.-.-, 5.1.3.1)
- H+ + 3-keto-L-gulonate-6-phosphate => CO2 + L-Xylulose 5-phosphate (rxn04928, EC 4.1.1.85)
- D-Ribulose5-phosphate <=> L-Xylulose 5-phosphate (rxn30768)
- ATP + D-Lyxulose <=> ADP + H+ + L-Xylulose 5-phosphate (rxn31107)
Consumed in:
- ribose-5-phosphate + L-Xylulose 5-phosphate <=> Glyceraldehyde3-phosphate + Sedoheptulose7-phosphate (rxn30570, EC 2.2.1.1)
- D-Erythrose4-phosphate + L-Xylulose 5-phosphate <=> Glyceraldehyde3-phosphate + beta-D-Fructose 6-phosphate (rxn30577, EC 2.2.1.1)
- L-Xylulose 5-phosphate + Cytosolic Ribose 5 Phosphate <=> Glyceraldehyde3-phosphate + Sedoheptulose7-phosphate (rxn33865, EC 2.2.1.1)